ttc36 (ZFIN:ZDB-GENE-041114-87)
Organism: Danio rerio
Type: Gene Ontology causal activity model

Annotated activities:
- ttc36 acts causally upstream of or within otolith morphogenesis [PMID 25860617]
- ttc36 acts causally upstream of or within cilium assembly [PMID 25860617]
- ttc36 acts causally upstream of or within determination of heart left/right asymmetry [PMID 25860617]
Other statements:
- ttc36 has no recorded location [GO_REF:0000015]